MNXR156917: Exchange reaction for midazolam-glucuronide in hepatic vein

Reaction: Midazolam-glucuronide [side 1] = Midazolam-glucuronide [side 2]
Mass and charge balanced. Transport between compartments.
Compounds:
- Midazolam-glucuronide (MNXM744791; biggM:mdzglc), C24H22ClFN3O6, charge 1, SMILES CC1=[N+](C2OC(C(=O)O)C(O)C(O)C2O)C=C2CN=C(C3=CC=CC=C3F)C3=CC(Cl)=CC=C3N21

The same reaction in each source database:
- BiGG EX_mdzglc_e (Exchange reaction for midazolam-glucuronide in hepatic vein): Midazolam-glucuronide [model boundary] = Midazolam-glucuronide [extracellular]
- BiGG MDZGLCitr: Midazolam-glucuronide [cytosol] = Midazolam-glucuronide [endoplasmic reticulum]
- BiGG MDZGLCtev (Efflux of midazolam-glucuronide into hepatic vein): Midazolam-glucuronide [extracellular] = Midazolam-glucuronide [cytosol]
- VMH MDZGLCitr: Midazolam-Glucuronide [endoplasmic reticulum] => Midazolam-Glucuronide [cytosol]
- VMH MDZGLCt: Midazolam-Glucuronide [extracellular] => Midazolam-Glucuronide [cytosol]
- VMH MDZGLCtev: Midazolam-Glucuronide [cytosol] => Midazolam-Glucuronide [extracellular]
- VMH MDZGLCtex: Midazolam-Glucuronide [extracellular] => Midazolam-Glucuronide [periplasm]
